# Slc1a6+Gls
Organism: Mus musculus

Receptors in cell-cell communication lists:
1. Gria1 (Glutamate receptor 1): listed by CellChatDB v2; Glutamate signalling; non-protein signaling; PMID 24155668, 14612154
2. Gria2 (Glutamate receptor 2): listed by CellChatDB v2; Glutamate signalling; non-protein signaling; PMID 24155668, 14612154
3. Gria3 (Glutamate receptor 3): listed by CellChatDB v2; Glutamate signalling; non-protein signaling; PMID 24155668, 14612154
4. Gria4 (Glutamate receptor 4): listed by CellChatDB v2; Glutamate signalling; non-protein signaling; PMID 24155668, 14612154
5. Grik1 (Glutamate receptor ionotropic, kainate 1): listed by CellChatDB v2; Glutamate signalling; non-protein signaling; PMID 24155668, 14612154
6. Grik1+Grik4: listed by CellChatDB v2; Glutamate signalling; non-protein signaling; PMID 24155668, 31776169, 32594024
7. Grik1+Grik5: listed by CellChatDB v2; Glutamate signalling; non-protein signaling; PMID 24155668, 31776169, 32594024
8. Grik2 (Glutamate receptor ionotropic, kainate 2): listed by CellChatDB v2; Glutamate signalling; non-protein signaling; PMID 24155668, 14612154
9. Grik2+Grik4: listed by CellChatDB v2; Glutamate signalling; non-protein signaling; PMID 24155668, 31776169, 32594024
10. Grik2+Grik5: listed by CellChatDB v2; Glutamate signalling; non-protein signaling; PMID 24155668, 31776169, 32594024
11. Grik3 (Glutamate receptor ionotropic, kainate 3): listed by CellChatDB v2; Glutamate signalling; non-protein signaling; PMID 24155668, 14612154
12. Grik3+Grik4: listed by CellChatDB v2; Glutamate signalling; non-protein signaling; PMID 24155668, 31776169, 32594024
13. Grik3+Grik5: listed by CellChatDB v2; Glutamate signalling; non-protein signaling; PMID 24155668, 31776169, 32594024
14. Grin1+Grin2a: listed by CellChatDB v2; Glutamate signalling; non-protein signaling; PMID 24155668, 31776169, 32594024
15. Grin1+Grin2b: listed by CellChatDB v2; Glutamate signalling; non-protein signaling; PMID 24155668, 31776169, 32594024
16. Grin1+Grin2c: listed by CellChatDB v2; Glutamate signalling; non-protein signaling; PMID 24155668, 31776169, 32594024
17. Grin1+Grin2d: listed by CellChatDB v2; Glutamate signalling; non-protein signaling; PMID 24155668, 31776169, 32594024
18. Grm1 (Metabotropic glutamate receptor 1): listed by CellChatDB v2; Glutamate signalling; non-protein signaling; PMID 24155668, 14612154
19. Grm2 (Metabotropic glutamate receptor 2): listed by CellChatDB v2; Glutamate signalling; non-protein signaling; PMID 24155668, 14612154
20. Grm3 (Metabotropic glutamate receptor 3): listed by CellChatDB v2; Glutamate signalling; non-protein signaling; PMID 24155668, 14612154
21. Grm4 (Metabotropic glutamate receptor 4): listed by CellChatDB v2; Glutamate signalling; non-protein signaling; PMID 24155668, 14612154
22. Grm5 (Metabotropic glutamate receptor 5): listed by CellChatDB v2; Glutamate signalling; non-protein signaling; PMID 24155668, 14612154
23. Grm6 (Metabotropic glutamate receptor 6): listed by CellChatDB v2; Glutamate signalling; non-protein signaling; PMID 24155668, 14612154
24. Grm7 (Metabotropic glutamate receptor 7): listed by CellChatDB v2; Glutamate signalling; non-protein signaling; PMID 24155668, 14612154
25. Grm8 (Metabotropic glutamate receptor 8): listed by CellChatDB v2; Glutamate signalling; non-protein signaling; PMID 24155668, 14612154